Organism: Homo sapiens

Regulation collected from pathway and interaction resources:
- TP63 (Tumor protein 63) regulates transcription of [this gene product] [TransmiR; PMID 22356768]

Target: hsa-miR-374a-5p
Identifier: MIMAT0000727